# AAur_0050 regulon

Organism: Kytococcus sedentarius DSM 20547
Source: RegPrecise 3
Regulator type: Transcription factor
Size: 4 genes in 1 operons
Method: comparative genomics reconstruction; positions are relative to the first gene's start codon

Regulated operons:
Operon COG1914-COG1540-alhA-alhB
  Site: GATTGTTGAACAATC at -77 (score 5.8)
  COG1914 (Ksed_00410): Mn2+ and Fe2+ transporters of the NRAMP family
  COG1540 (Ksed_00400): Uncharacterized proteins, homologs of lactam utilization protein B
  alhA (Ksed_00390): Putative allophanate hydrolase 2, subunit 1 (EC 3.5.1.54)
  alhB (Ksed_00380): Putative allophanate hydrolase 2, subunit 1 (EC 3.5.1.54)

Regulator family: GntR/Others
Regulator locus tag: Ksed_00430
Regulog: AAur_0050 - Micrococcineae
